alpha-hexachlorocyclohexane
Homo sapiens, Comparative Toxicogenomics Database, MeSH C040534

Alpha-hexachlorocyclohexane results in increased activity of protein:
- ESR1 (PMID 26022396)
- ESR2 (PMID 15064155)
- NR1I2 (PMID 25680588)

Alpha-hexachlorocyclohexane results in increased expression of mRNA:
- NCF1, NOS3 (PMID 28273962)

Alpha-hexachlorocyclohexane results in increased methylation of promoter:
- ABL1 (PMID 35788154)

Interactions in context:
- alpha-hexachlorocyclohexane inhibits the reaction [Dihydrotestosterone binds to and results in increased activity of AR protein] (PMID 10696776)
- alpha-hexachlorocyclohexane inhibits the reaction [Dihydrotestosterone results in increased activity of AR protein] (PMID 21962538, 26022396)
- alpha-hexachlorocyclohexane inhibits the reaction [Metribolone results in increased activity of AR protein] (PMID 15084347)
- alpha-hexachlorocyclohexane inhibits the reaction [tert-butylbicyclophosphorothionate binds to [GABRA1 protein binds to GABRB3 protein binds to GABRG2 protein]] (PMID 9316872)
- alpha-hexachlorocyclohexane promotes the reaction [gamma-Aminobutyric Acid results in increased activity of [GABRA1 protein binds to GABRB3 protein binds to GABRG2 protein]] (PMID 9316872)
- Acetylcysteine inhibits the reaction [alpha-hexachlorocyclohexane results in increased expression of NCF1 mRNA] (PMID 28273962)
- Acetylcysteine inhibits the reaction [alpha-hexachlorocyclohexane results in increased expression of NOS3 mRNA] (PMID 28273962)
- alpha-hexachlorocyclohexane binds to and results in increased activity of NR1I2 protein (PMID 21115097)
- alpha-hexachlorocyclohexane inhibits the reaction [16 alpha-ethyl-21-hydroxy-19-nor-4-pregnene-3,20-dione results in increased activity of PGR protein] (PMID 26022396)

Effects on cell and tissue processes:
- alpha-hexachlorocyclohexane results in increased negative regulation of DNA-binding transcription factor activity, in Osteoblasts, Cell Line, Tumor (PMID 26022396)
- [alpha-hexachlorocyclohexane results in increased negative regulation of DNA-binding transcription factor activity] which results in decreased susceptibility to Dihydrotestosterone, in Osteoblasts, Cell Line, Tumor (PMID 26022396)
- Acetylcysteine inhibits the reaction [alpha-hexachlorocyclohexane results in decreased nitric oxide biosynthetic process], in Human Umbilical Vein Endothelial Cells, Cells, Cultured (PMID 28273962)
- alpha-hexachlorocyclohexane results in decreased nitric oxide biosynthetic process, in Human Umbilical Vein Endothelial Cells, Cells, Cultured (PMID 28273962)
- alpha-hexachlorocyclohexane results in increased positive regulation of intracellular estrogen receptor signaling pathway, in Osteoblasts, Cell Line, Tumor (PMID 26022396)
- alpha-hexachlorocyclohexane results in decreased progesterone receptor signaling pathway, in Osteoblasts, Cell Line, Tumor (PMID 26022396)
- [alpha-hexachlorocyclohexane results in decreased progesterone receptor signaling pathway] which results in decreased susceptibility to 16 alpha-ethyl-21-hydroxy-19-nor-4-pregnene-3,20-dione, in Osteoblasts, Cell Line, Tumor (PMID 26022396)
- Acetylcysteine inhibits the reaction [alpha-hexachlorocyclohexane results in increased reactive oxygen species biosynthetic process], in Human Umbilical Vein Endothelial Cells, Cells, Cultured (PMID 28273962)
- alpha-hexachlorocyclohexane results in increased reactive oxygen species biosynthetic process, in Human Umbilical Vein Endothelial Cells, Cells, Cultured (PMID 28273962)
